probable biotin-requiring enzyme (PA0493)

Organism: Pseudomonas aeruginosa PAO1
Location: Unknown
General function: fatty acid biosynthetic process
Specific function: acetyl-CoA carboxylase activity

Gene Ontology:
Component: acetyl-CoA carboxylase complex
Function: acetyl-CoA carboxylase activity
Process: fatty acid biosynthetic process